Regulon: His_leader regulon
Species: Pasteurella multocida subsp. multocida str. Pm70
Database: RegPrecise 3
Biological process: Histidine biosynthesis
Regulator family: RF00514
Regulog: His_leader - Pasteurellales
Regulator type: RNA regulatory element
Size: 12 genes in 1 operons
Method: comparative genomics reconstruction; positions are relative to the first gene's start codon

Regulated operons:
- hisG-PM1196-vatB-hisD-hisC-hisB-PM1201-hisH-hisA-hisF-PM1205-hisI. Element: CATCACCATCTACCC... at -163 (score 65.6). Genes: hisG (PM1195): ATP phosphoribosyltransferase (EC 2.4.2.17); PM1196: unknown; vatB (PM1197): VatB; hisD (PM1198): Histidinol dehydrogenase (EC 1.1.1.23); hisC (PM1199): Histidinol-phosphate aminotransferase (EC 2.6.1.9); hisB (PM1200): Histidinol-phosphatase (EC 3.1.3.15) / Imidazoleglycerol-phosphate dehydratase (EC 4.2.1.19); PM1201: unknown; hisH (PM1202): Imidazole glycerol phosphate synthase amidotransferase subunit (EC 2.4.2.-); hisA (PM1203): Phosphoribosylformimino-5-aminoimidazole carboxamide ribotide isomerase (EC 5.3.1.16); hisF (PM1204): Imidazole glycerol phosphate synthase cyclase subunit (EC 4.1.3.-); PM1205: unknown; hisI (PM1206): Phosphoribosyl-AMP cyclohydrolase (EC 3.5.4.19) / Phosphoribosyl-ATP pyrophosphatase (EC 3.6.1.31).
